# The Prion Peptide (PrP) Family (TC 1.C.48)

Transporter Classification Database family. Class 1: Channels/Pores; subclass 1.C: Pore-Forming Toxins (Proteins and Peptides).

Peptides from prion proteins such as prion protein fragment, PrP[106-126], a 21 aa peptide, forms ion channels permeable to physiological ions. Channels form in planar lipid bilayers at concentrations greater than 20μM. Heterogeneous channels of various conductances are observed for a single peptide, perhaps reflecting different oligomeric states of the channel-forming peptide in the membrane. PrP[106-126] is protease resistant, neurotoxic, and heterogeneous. It may exist in at least two oligomeric β-sheet forms. One of its oligomeric forms is a Cu2+-sensitive fast-cation channel which may bind Cu2+ to M109 and H111 in the mouth of the channel (Kourie et al., 2003). The assembly of PrP into neurotoxic channels may underlie the toxicity associated with prion diseases.

Four major clusters of PrPs have been identified, including shadoos, shadoo2s and prion protein-likes (cluster 1), fish prion proteins (cluster 2), tetrapode prion proteins (cluster 3) and doppels (cluster 4). The entire prion protein conformationally plastic region is conserved between eutherian prion proteins and shadoos (18-25% identity and 28-34% similarity), and there could be a potential structural compatibility between shadoos and the left-handed parallel beta-helical fold (Premzl and Gamulin 2007).

Misfolded and aggregated forms of PrP are associated with many prion diseases. A transmembrane form of PrP, favored by the pathogenic mutation, A116V, is associated with Gerstmann- Straussler-Scheinker syndrome, but no accumulation of PrP(Sc) is detected. The full-length mouse PrP (moPrP) significantly increases the permeability of living cells to K+, and forms K+- and Ca2+-selective channels in lipid membranes. The A116V mutation greatly increases channel-formation. These channels are impermeable to sodium and chloride ions, and are blocked by blockers of voltage-gated ion channels (Sabareesan et al. 2016). Upon interaction with lipid, the central hydrophobic region (109-132) probably inserts into the membrane and lines the channel. An increase in the protein-lipid stoichiometry provides a rationale for its increased channel-forming capability. Ion channel formation represents a possible mechanism of PrP-mediated neurodegeneration.

The cellular prion protein (PrP(C)) is a ubiquitously expressed glycoprotein that is most abundant in the central nervous system. It plays a role in many cellular processes, including neuroprotection, but may also contribute to Alzheimer's disease and some cancers. It is best known for its central role in prion diseases such as Creutzfeldt-Jakob disease (CJD), bovine spongiform encephalopathy (BSE), and scrapie (Godsave et al. 2015). These protein misfolding diseases can be sporadic, acquired, or genetic and are caused by refolding of endogenous PrP(C) into a beta sheet-rich, pathogenic form, PrP(Sc). Once prions are present in the central nervous system, they increase and spread during a long incubation period that is followed by a relatively short clinical disease phase, ending in death. PrP molecules can be broadly categorized as either 'good' (cellular) PrP(C) or 'bad' (scrapie prion-type) PrP(Sc), but both populations are heterogeneous, and different forms of PrP(C) may influence various cellular activities. Both PrP(C) and PrP(Sc) are localized predominantly at the cell surface, with the C-terminus attached to the plasma membrane via a glycosyl-phosphatidylinositol (GPI) anchor, and both can exist in cleaved forms. PrP(C) also has cytosolic and transmembrane forms, and PrP(Sc) is known to exist in a variety of conformations and aggregation states (Godsave et al. 2015).

The generalized transport reaction is:

Ions (in) → ions (out)